Pathway: polypeptide chain elongation
Organism: Francisella tularensis subsp. tularensis (strain FSC 198)

Class: Protein biosynthesis

Member: Elongation factor P, gene efp (FTF0229c), UniProt Q14JL2
  Location: Cytoplasm
  Function: Involved in peptide bond synthesis. Alleviates ribosome stalling that occurs when 3 or more consecutive Pro residues or the sequence PPG is present in a protein, possibly by augmenting the peptidyl transferase activity of the ribosome. Modification of Lys-34 is required for alleviation.
  Evidence for the pathway: by sequence model
